ARG2 (Homo sapiens): relations recorded in HumanCyc
Pathway Commons derived these pairs by rule from the database's reactions. Any PMIDs belong to those reactions, and may not test the pair.

ARG2 catalyses a step that follows the step catalysed by ADPRH [PMID 11370664, 16128822]; SLC3A2 [PMID 11370664, 16128822]; SLC7A5 [PMID 11370664, 16128822]; SLC7A6 [PMID 11370664, 16128822].
ARG2 catalyses a step that precedes the step catalysed by OAT [PMID 6819292, 9144563, 9514741, 11370664, 16128822]; SLC25A15 [PMID 9144563, 11370664, 14598172, 16128822]; SLC25A2 [PMID 9144563, 11370664, 14598172, 16128822].